Hereditary Nonpolyposis Colorectal Neoplasms
Organism: Homo sapiens
Source: DisGeNet, disease

Members (26):
APC, ATM, BARD1, CD44, CDH1, CDKN1B, CHEK2, CTNNA1, EPCAM, EPHX1, EXO1, FAN1, GALNT12, MLH1, MLH3, MSH2, MSH3, MSH6, NFKBIZ, PALB2, PMS2, RPS20, SEMA4A, SMARCA4, TGFBR2, XRCC4